Reaction: Taxifolin <=> Alphitonin
KEGG reaction R13083

## Equation
Taxifolin <=> Alphitonin

## Compounds
  Taxifolin (C01617, C15H12O7)
  Alphitonin (C22552, C15H12O7)

## Substrate-product pairs
  Taxifolin / Alphitonin (RC03580)

## Pathways
  Degradation of flavonoids (map00946)
  Metabolic pathways (map01100)

## Orthologs
  chalcone isomerase (chi, K26177)

## Comment
  chalcone Isomerase

## References
  Braune A et al. Chalcone Isomerase from Eubacterium ramulus Catalyzes the Ring Contraction of Flavanonols. J Bacteriol 198:2965-2974 (2016) PMID:27551015
  Yang G et al. Discovery of an ene-reductase for initiating flavone and flavonol catabolism in gut bacteria. Nat Commun 12:790 (2021) PMID:33542233
